Curated chemical-gene interactions, Comparative Toxicogenomics Database
Organism: Homo sapiens

The compound results in decreased expression of protein:
- BCL2, CASP3, CASP8, CASP9, CAT, SOD1, SOD2 (PMID 35863474)
- DCLRE1C, LIG4, MKI67, RAD51, XRCC4, XRCC5, XRCC6 (PMID 39461470)

The compound results in increased expression of protein:
- NQO1, TXNRD1 (PMID 22807314)
- BAX (PMID 35863474)
- H2AX (PMID 39461470)

The compound results in increased expression of mRNA:
- GCLC, TXNRD1 (PMID 22807314)

The compound results in increased phosphorylation of protein:
- H2AX (PMID 35863474)

The compound affects the localization of protein:
- NFE2L2 (PMID 22807314)

The compound affects the expression of mRNA:
- NQO1 (PMID 22807314)

Interactions in context:
- 6-hydroxy-2,5,7,8-tetramethylchroman-2-carboxylic acid inhibits the reaction [the compound results in decreased expression of CASP3 protein] (PMID 35863474)
- NFE2L2 mutant form inhibits the reaction [the compound results in increased expression of GCLC mRNA] (PMID 22807314)
- Cisplatin promotes the reaction [the compound results in increased expression of H2AX protein] (PMID 39461470)
- [the compound co-treated with Cisplatin] results in increased expression of H2AX protein (PMID 39461470)
- the compound promotes the reaction [Cisplatin results in increased expression of H2AX protein] (PMID 39461470)
- the compound inhibits the reaction [Methylmercury Compounds results in decreased activity of MAPK1 protein] (PMID 23838314)
- the compound inhibits the reaction [Methylmercury Compounds results in decreased activity of MAPK3 protein] (PMID 23838314)
- Cisplatin promotes the reaction [the compound results in decreased expression of MKI67 protein] (PMID 39461470)
- the compound promotes the reaction [Cisplatin results in decreased expression of MKI67 protein] (PMID 39461470)
- NFE2L2 mutant form inhibits the reaction [the compound results in increased expression of NQO1 mRNA] (PMID 22807314)
- NFE2L2 mutant form inhibits the reaction [the compound results in increased expression of TXNRD1 mRNA] (PMID 22807314)
- [Cisplatin co-treated with the compound] results in decreased expression of RAD51 protein (PMID 39461470)
- the compound inhibits the reaction [Cisplatin results in increased expression of RAD51 protein] (PMID 39461470)
- SLC3A1 protein results in increased uptake of the compound (PMID 18845132)
- TXNRD1 protein results in decreased susceptibility to the compound (PMID 20920480)
- the compound inhibits the reaction [Zinc binds to XPA protein] (PMID 15265038)
- [Cisplatin co-treated with the compound] results in decreased expression of XRCC4 protein (PMID 39461470)
- Cisplatin promotes the reaction [the compound results in decreased expression of XRCC4 protein] (PMID 39461470)
- the compound promotes the reaction [Cisplatin results in decreased expression of XRCC4 protein] (PMID 39461470)
- the compound promotes the reaction [Cisplatin results in decreased expression of XRCC6 protein] (PMID 39461470)

Effects on cell and tissue processes:
- Cisplatin promotes the reaction [the compound results in increased apoptotic process], in Hepatocytes, Cell Line, Tumor (PMID 39461470)
- Cisplatin promotes the reaction [the compound results in increased apoptotic process], in Hep G2 Cells (PMID 39461470)
- the compound inhibits the reaction [Methylmercury Compounds results in increased apoptotic process], in Hep G2 Cells (PMID 23838314)
- the compound promotes the reaction [Cisplatin results in increased apoptotic process], in Hepatocytes, Cell Line, Tumor (PMID 39461470)
- the compound promotes the reaction [Cisplatin results in increased apoptotic process], in Hep G2 Cells (PMID 39461470)
- the compound results in increased apoptotic process, in Hepatocytes, Cell Line, Tumor (PMID 39461470)
- the compound results in increased apoptotic process, in Hep G2 Cells (PMID 39461470)
- Cisplatin promotes the reaction [the compound results in decreased cellular metabolic process], in Hep G2 Cells (PMID 39461470)
- Cisplatin promotes the reaction [the compound results in decreased cellular metabolic process], in Hepatocytes, Cell Line, Tumor (PMID 39461470)
- the compound promotes the reaction [Cisplatin results in decreased cellular metabolic process], in Hep G2 Cells (PMID 39461470)
- the compound promotes the reaction [Cisplatin results in decreased cellular metabolic process], in Hepatocytes, Cell Line, Tumor (PMID 39461470)
- the compound results in decreased cellular metabolic process, in Hep G2 Cells (PMID 39461470)
- the compound results in decreased cellular metabolic process, in Hepatocytes, Cell Line, Tumor (PMID 39461470)
- Cisplatin promotes the reaction [the compound results in increased DNA catabolic process, endonucleolytic], in Hep G2 Cells (PMID 39461470)
- Cisplatin promotes the reaction [the compound results in increased DNA catabolic process, endonucleolytic], in Hepatocytes, Cell Line, Tumor (PMID 39461470)
- the compound promotes the reaction [Cisplatin results in increased DNA catabolic process, endonucleolytic], in Hep G2 Cells (PMID 39461470)
- the compound promotes the reaction [Cisplatin results in increased DNA catabolic process, endonucleolytic], in Hepatocytes, Cell Line, Tumor (PMID 39461470)
- the compound results in increased DNA catabolic process, endonucleolytic, in Hep G2 Cells (PMID 39461470)
- the compound results in increased DNA catabolic process, endonucleolytic, in Hepatocytes, Cell Line, Tumor (PMID 39461470)
- Cisplatin promotes the reaction [[the compound affects mitotic cell cycle process] which results in increased G0 to G1 transition], in Hepatocytes, Cell Line, Tumor (PMID 39461470)
- [the compound affects mitotic cell cycle process] which results in increased G0 to G1 transition, in Hep G2 Cells (PMID 39461470)
- [the compound affects mitotic cell cycle process] which results in increased G0 to G1 transition, in Hepatocytes, Cell Line, Tumor (PMID 39461470)
- the compound promotes the reaction [[Cisplatin affects mitotic cell cycle process] which results in increased G0 to G1 transition], in Hep G2 Cells (PMID 39461470)
- the compound promotes the reaction [[Cisplatin affects mitotic cell cycle process] which results in increased G0 to G1 transition], in Hepatocytes, Cell Line, Tumor (PMID 39461470)
- Cisplatin inhibits the reaction [[the compound affects mitotic cell cycle process] which results in decreased G2/M transition of mitotic cell cycle], in Hepatocytes, Cell Line, Tumor (PMID 39461470)
- Cisplatin inhibits the reaction [[the compound affects mitotic cell cycle process] which results in increased G2/M transition of mitotic cell cycle], in Hep G2 Cells (PMID 39461470)
- [the compound affects mitotic cell cycle process] which results in decreased G2/M transition of mitotic cell cycle, in Hepatocytes, Cell Line, Tumor (PMID 39461470)
- [the compound affects mitotic cell cycle process] which results in increased G2/M transition of mitotic cell cycle, in Hep G2 Cells (PMID 39461470)
- the compound inhibits the reaction [[Cisplatin affects mitotic cell cycle process] which results in increased G2/M transition of mitotic cell cycle], in Hepatocytes, Cell Line, Tumor (PMID 39461470)
- the compound affects glutathione biosynthetic process, in Bronchi, Epithelial Cells, Cell Line (PMID 22807314)
- the compound inhibits the reaction [Methylmercury Compounds results in decreased glutathione biosynthetic process], in Hep G2 Cells (PMID 23838314)
- Cisplatin promotes the reaction [the compound results in decreased homologous recombination], in Hepatocytes, Cell Line, Tumor (PMID 39461470)
- the compound promotes the reaction [Cisplatin results in decreased homologous recombination], in Hep G2 Cells (PMID 39461470)
- the compound promotes the reaction [Cisplatin results in decreased homologous recombination], in Hepatocytes, Cell Line, Tumor (PMID 39461470)
- the compound results in decreased homologous recombination, in Hep G2 Cells (PMID 39461470)
- the compound results in decreased homologous recombination, in Hepatocytes, Cell Line, Tumor (PMID 39461470)
- the compound affects mitotic cell cycle process, in Hep G2 Cells (PMID 39461470)
- the compound affects mitotic cell cycle process, in Hepatocytes, Cell Line, Tumor (PMID 39461470)
- [the compound affects mitotic cell cycle process] which results in decreased mitotic S phase, in Hep G2 Cells (PMID 39461470)
- the compound inhibits the reaction [[Cisplatin affects mitotic cell cycle process] which results in decreased mitotic S phase], in Hepatocytes, Cell Line, Tumor (PMID 39461470)
- the compound inhibits the reaction [[Cisplatin affects mitotic cell cycle process] which results in increased mitotic S phase], in Hep G2 Cells (PMID 39461470)
- 6-hydroxy-2,5,7,8-tetramethylchroman-2-carboxylic acid inhibits the reaction [the compound results in decreased positive regulation of double-strand break repair via homologous recombination], in Hep G2 Cells (PMID 35863474)
- Glutathione inhibits the reaction [the compound results in decreased positive regulation of double-strand break repair via homologous recombination], in Hep G2 Cells (PMID 35863474)
- Reactive Oxygen Species promotes the reaction [the compound results in decreased positive regulation of double-strand break repair via homologous recombination], in Hep G2 Cells (PMID 35863474)
- the compound results in decreased positive regulation of double-strand break repair via homologous recombination, in Hep G2 Cells (PMID 35863474)
- the compound results in increased positive regulation of reactive oxygen species biosynthetic process, in Hep G2 Cells (PMID 35863474)
- the compound inhibits the reaction [Methylmercury Compounds results in increased reactive oxygen species metabolic process], in Hep G2 Cells (PMID 23838314)
- the compound results in increased reactive oxygen species metabolic process, in Bronchi, Epithelial Cells, Cell Line (PMID 22807314)

Compound: selenocystine (MeSH C009226)
